Organism: Homo sapiens
Source: HGNC, mainclass

Members (12):
- APLF, DNLZ, FLYWCH1, TRIP4, ZC3HC1, ZC4H2, ZFC3H1, ZFPL1, ZNF330, ZNF750, ZNF862, ZPR1

Category: Zinc fingers